dihydrocarveol dehydrogenase
Rhea reaction RHEA:32415

Enzyme classification: EC 1.1.1.296, dihydrocarveol dehydrogenase
Equation: (1S,2S,4R)-isodihydrocarveol + NAD(+) = (1S,4R)-isodihydrocarvone + NADH + H(+)
Left side:
- (1S,2S,4R)-isodihydrocarveol [(+)-isodihydrocarveol]: CHEBI:50233; formula C10H18O, charge 0; SMILES C=C(C)[C@@H]1CC[C@H](C)[C@@H](O)C1
- NAD(+) [NAD(1−)]: CHEBI:57540; formula C21H26N7O14P2, charge -1; SMILES NC(=O)c1ccc[n+]([C@@H]2O[C@H](COP(=O)([O-])OP(=O)([O-])OC[C@H]3O[C@@H](n4cnc5c(N)ncnc54)[C@H](O)[C@@H]3O)[C@@H](O)[C@H]2O)c1
Right side:
- (1S,4R)-isodihydrocarvone [(+)-isodihydrocarvone]: CHEBI:166; formula C10H16O, charge 0; SMILES C=C(C)[C@@H]1CC[C@H](C)C(=O)C1
- NADH [NADH(2−)]: CHEBI:57945; formula C21H27N7O14P2, charge -2; SMILES NC(=O)C1=CN([C@@H]2O[C@H](COP(=O)([O-])OP(=O)([O-])OC[C@H]3O[C@@H](n4cnc5c(N)ncnc54)[C@H](O)[C@@H]3O)[C@@H](O)[C@H]2O)C=CC1
- H(+) [hydron]: CHEBI:15378; formula H, charge 1; SMILES [H+]
Reaction SMILES (left to right): C=C(C)[C@@H]1CC[C@H](C)[C@@H](O)C1.NC(=O)C1=CC=C[N+]([C@@H]2O[C@H](COP(=O)([O-])OP(=O)([O-])OC[C@H]3O[C@@H](N4C=NC5=C4N=CN=C5N)[C@H](O)[C@@H]3O)[C@@H](O)[C@H]2O)=C1>>C=C(C)[C@@H]1CC[C@H](C)C(=O)C1.NC(=O)C1=CN([C@@H]2O[C@H](COP(=O)([O-])OP(=O)([O-])OC[C@H]3O[C@@H](N4C=NC5=C4N=CN=C5N)[C@H](O)[C@@H]3O)[C@@H](O)[C@H]2O)C=CC1.[H+]
Status: approved, chemically balanced.
Cross-references: MetaCyc RXN-9433
Specific form of: dihydrocarveol + NAD(+) = dihydrocarvone + NADH + H(+) (RHEA:32387)

Literature: PMID:10832640
